Organism: Pseudomonas aeruginosa PAO1
Location: Cytoplasmic
General function: putrescine biosynthetic process from arginine, putrescine biosynthetic process
Specific function: agmatine deiminase activity, protein-arginine deiminase activity

Reactions:
agmatine + H2O => ammonium + N-carbamoylputrescine

Gene Ontology:
Function: agmatine deiminase activity; protein-arginine deiminase activity
Process: putrescine biosynthetic process from arginine; putrescine biosynthetic process

Protein: agmatine deiminase agmatine iminohydrolase (aguA, PA0292)